MNXR191962: Hypoxanthine transport in via proton symport (periplasm)

Reaction: PMF (MNXM01) [side 1] + hypoxanthine (MNXM732487) [side 1] = PMF (MNXM01) [side 2] + hypoxanthine (MNXM732487) [side 2]
Mass and charge balanced. Transport between compartments.
Compounds:
- PMF (MNXM01; mnx:PMF), H, charge 1, SMILES [H+]
- hypoxanthine (MNXM732487; chebi:17368), C5H4N4O, charge 0, SMILES O=C1NC=NC2=C1NC=N2

The same reaction in each source database:
- BiGG HXANt2pp (Hypoxanthine transport in via proton symport (periplasm)): H+ [cytosol] + Hypoxanthine [cytosol] = H+ [periplasm] + Hypoxanthine [periplasm]
- BiGG HXANt2r (Hypoxanthine reversible transport via proton symport): H+ [cytosol] + Hypoxanthine [cytosol] = H+ [extracellular] + Hypoxanthine [extracellular]
- MetaCyc TRANS-RXN0-562: hypoxanthine [inside] + H+ [inside] <= hypoxanthine [outside] + H+ [outside]
- ModelSEED rxn05201 (TRANS-RXNBWI-115572.ce.maizeexp.HYPOXANTHINE_HYPOXANTHINE; Hypoxanthine ion-coupled transport; Transport of hypoxanthine; hypoxanthine reversible transport via proton symport; hypoxanthine transport in via proton symport): H+ [outside] + HYXN [outside] = H+ [inside] + HYXN [inside]
- VMH HXANt2: h [extracellular] + Hypoxanthine [extracellular] => h [cytosol] + Hypoxanthine [cytosol]
- VMH HXANt2pp: h [periplasm] + Hypoxanthine [periplasm] => h [cytosol] + Hypoxanthine [cytosol]
- VMH HXANt2r: h [extracellular] + Hypoxanthine [extracellular] => h [cytosol] + Hypoxanthine [cytosol]
